Reaction: NADH + 4-Hydroxy-3-methylbenzoic acid = 4-Hydroxy-3-methylbenzaldehyde + NAD(+) + H2O
Not balanced or not checked.
Compounds:
- NADH (MNXM10; chebi:57945), C21H27N7O14P2, charge -2, SMILES NC(=O)C1=CN([C@@H]2O[C@H](COP(=O)([O-])OP(=O)([O-])OC[C@H]3O[C@@H](N4C=NC5=C4N=CN=C5N)[C@H](O)[C@@H]3O)[C@@H](O)[C@H]2O)C=CC1
- 4-Hydroxy-3-methylbenzoic acid (MNXM1100189; sabiorkM:31099)
- 4-Hydroxy-3-methylbenzaldehyde (MNXM1100190; sabiorkM:31100)
- NAD(+) (MNXM8; chebi:57540), C21H26N7O14P2, charge -1, SMILES NC(=O)C1=CC=C[N+]([C@@H]2O[C@H](COP(=O)([O-])OP(=O)([O-])OC[C@H]3O[C@@H](N4C=NC5=C4N=CN=C5N)[C@H](O)[C@@H]3O)[C@@H](O)[C@H]2O)=C1
- H2O (WATER; mnx:WATER), H2O, charge 0, SMILES [H]O[H]

The same reaction in each source database:
- SABIO-RK: NAD+ + H2O + 4-Hydroxy-3-methylbenzaldehyde = NADH + H+ + 4-Hydroxy-3-methylbenzoic acid

Names: 4-hydroxybenzaldehyde dehydrogenase (NADP(+))
EC numbers: 1.2.1.96 (4-hydroxybenzaldehyde dehydrogenase (NADP(+)))
Source identifiers: SABIO-RK 15066
MetaNetX MNXR172849
